Glycan: Stachyose
KEGG glycan G00278
Also called: (Fruf)1 (Gal)2 (Glc)1

## Properties
  Mass: 666.6
  Composition: (Fruf)1 (Gal)2 (Glc)1

## Reactions
  Galactinol + Raffinose <=> Stachyose + myo-Inositol (R06042, EC 2.4.1.67)
  Stachyose + H2O <=> Manninotriose + D-Fructose (R06101, EC 3.2.1.26)
  Stachyose + H2O <=> Raffinose + D-Galactose (R06152, EC 3.2.1.22)

## Comment
  Same as: C01613

## Cross-references
  CCSD
  :
  12208
  12281
  12446
  13438
  13513
  13678
  13801
  14930
  15712
  18118
  18346
  18358
  18733
  19008
  19142
  19790
  20862
  22040
  22295
  22732
  22926
  22948
  23007
  23420
  23611
  24285
  24325
  24653
  24998
  25070
  25371
  26132
  26192
  26592
  26600
  26679
  26683
  27239
  27412
  28307
  28315
  29681
  29853
  30155
  30672
  32411
  32511
  33565
  34217
  34470
  35957
  37938
  41649
  42600
  43801
  47582
  48611
  GlyTouCan:
  G21073BE
  JCGGDB:
  JCGG-STR002071
